Rbm11 (MGI:MGI:2447622)
Organism: Mus musculus
Type: Gene Ontology causal activity model

Annotated activities:
- Rbm11 acts causally upstream of or within cellular response to oxidative stress [PMID 21984414]
- Rbm11 acts causally upstream of or within regulation of alternative mRNA splicing, via spliceosome [PMID 21984414]
- Rbm11 has poly(U) RNA binding [PMID 21984414]
- Rbm11 has protein homodimerization activity [PMID 21984414]
Other statements:
- Rbm11 (located in nuclear speck) [PMID 21984414]
- Rbm11 (located in nucleoplasm) [PMID 21984414]
- Rbm11 (located in nucleus) [PMID 21984414]
- poly(U) RNA binding